Data on one enzyme class from the literature (BRENDA)
Reaction: [protein]-Npi-phospho-L-histidine + 2-amino-2-deoxy-D-gluconate[side 1] = [protein]-L-histidine + 2-amino-2-deoxy-D-gluconate 6-phosphate[side 2]

Miller, K.A.; Phillips, R.S.; Mrazek, J.; Hoover, T.R. Salmonella utilizes D-glucosaminate via a mannose family phosphotransferase system permease and associated enzymes (2013), J. Bacteriol., 195, 4057-4066.
Organisms: Salmonella enterica
Natural substrates and products: [protein]-Npi-phospho-L-histidine + 2-amino-2-deoxy-D-gluconate[side 1] -> [protein]-L-histidine + 2-amino-2-deoxy-D-gluconate 6-phosphate[side 2]
Expression: up-regulated (transcription is dependent on RpoN (sigma54) and an RpoN-dependent activator gene dgaR)
Cloning: expressed in Escherichia coli DH5alpha, BL21, and JM101 cells

Enzyme: EC 2.7.1.203: protein-Npi-phosphohistidine-D-glucosaminate phosphotransferase.
Class: Transferases > Transferring phosphorus-containing groups > Phosphotransferases with an alcohol group as acceptor
Synonyms: 2-amino-2-deoxy-D-gluconate PTS permease, D-glucosaminate PTS permease, dgaABCD
MetaCyc pathways: D-glucosaminate degradation
Miller 2013, Protein: subsp. enterica, serovar Typhimurium
Miller 2013, Names used: D-glucosaminate PTS permease; dgaABCD (gene names for components EIIA, EIIB, EIIC, and EIID)